Caption: Pathways used to assemble the metabolic pathway analysis models. This metabolic network includes 10 metabolic pathways distinguished by line color. Metabolic Models I-IX consist of different combinations of these pathways. Open circles represent amino acids detected in cell hydrolysates, whose isotope labeling patterns were used in the MPA. The amino acids are connected to their metabolic precursor(s) by dotted lines. Genes encoding proteins catalyzing all reactions in these pathways were found in the annotated Pt genome.
Paper: Experimental evidence and isotopomer analysis of mixotrophic glucose metabolism in the marine diatom Phaeodactylum tricornutum. Yuting Zheng, et al. Microb Cell Fact. 2013;12:109-109. PMC3842785, F3
Pathway figure: Pathways used to assemble the metabolic pathway analysis models
